MNXR149052: beta-ketoacyl-[acyl-carrier-protein] synthase I

Reaction: CO2 (MNXM13) + 3-Oxohexanoyl-[acp] (MNXM728605) + acyl carrier protein = Butyryl-[acp] (MNXM728732) + Malonyl-[acyl-carrier protein] (MNXM731938)
Not balanced or not checked.
Compounds:
- CO2 (MNXM13; chebi:16526), CO2, charge 0, SMILES O=C=O
- 3-Oxohexanoyl-[acp] (MNXM728605; chebi:1642), C6H9O2S*, charge 0, SMILES [*]SC(=O)CC(=O)CCC
- acyl carrier protein (named as in the source reaction)
- Butyryl-[acp] (MNXM728732; chebi:3247), C4H7OS*, charge 0, SMILES [*]SC(=O)CCC
- Malonyl-[acyl-carrier protein] (MNXM731938; sabiorkM:5446), C3H3O4*, charge 0, SMILES [*]OC(=O)CC(=O)O
EC numbers: 2.3.1.41 (beta-ketoacyl-[acyl-carrier-protein] synthase I)

The same reaction in each source database:
- SABIO-RK 4590: Malonyl-[acyl-carrier protein] + Butyryl-[acp] = CO2 + Holo-[acyl-carrier protein] + 3-Oxohexanoyl-[acp]
